# mtLPD2, dihydrolipoyl dehydrogenase 2 (Arabidopsis thaliana)

Lipid-related gene in the LIPID MAPS Proteome Database (LMP010142). Gene ID 820984. UniProt Q9M5K2.

Synonyms: lipoamide dehydrogenase 2; LIPOAMIDE DEHYDROGENASE 2; mtLPD2
Alternate names: dihydrolipoyl dehydrogenase 2
EC Number: 1.8.1.4
Summary: lipoamide dehydrogenase precursor
Catalytic Activity: Protein N(6)-(dihydrolipoyl)lysine + NAD(+) = protein N(6)-(lipoyl)lysine + NADH.
Cofactor: Name=FAD; Xref=ChEBI:CHEBI:57692; Evidence={ECO:0000250}; Note=Binds 1 FAD per subunit. {ECO:0000250};
Disruption Phenotype: No visible phenotype, probably due to redundancy with LPD1. {ECO:0000269 PubMed:11598235}.
Function: Lipoamide dehydrogenase is a component of the glycine decarboxylase (GDC) or glycine cleavage system as well as of the alpha-ketoacid dehydrogenase complexes. LPD1 is probably the protein most often associated with the glycine decarboxylase complex while LPD2 is probably incorporated into alpha-ketoacid dehydrogenase complexes. {ECO:0000269 PubMed:11598235, ECO:0000269 PubMed:14764908}.
Ptm: S-nytrosylated at unknown positions.
Similarity: Belongs to the class-I pyridine nucleotide-disulfide oxidoreductase family. {ECO:0000305}.
Subcellular Location: Mitochondrion matrix {ECO:0000269 PubMed:14671022, ECO:0000269 PubMed:14764908}.
Subunit: Homodimer (By similarity). Part of both the glycine cleavage system composed of four proteins: P, T, L and H and of the pyruvate dehydrogenase complex containing multiple copies of three enzymatic components: pyruvate dehydrogenase (E1), dihydrolipoamide acetyltransferase (E2) and lipoamide dehydrogenase (E3). {ECO:0000250}.
Tissue Specificity: Preferentially expressed in roots, flowers and siliques and at a lower level in stems and leaves. {ECO:0000269 PubMed:11598235}.
KEGG pathways: Carbon metabolism; Citrate cycle (TCA cycle); Glycine, serine and threonine metabolism; Glycolysis / Gluconeogenesis
GO function: ATP binding (IDA); cobalt ion binding (IDA); copper ion binding (IDA); dihydrolipoyl dehydrogenase activity (IMP); flavin adenine dinucleotide binding (IEA); zinc ion binding (IDA)
GO process: cell redox homeostasis (IEA); response to cadmium ion (IEP)
GO component: apoplast (IDA); chloroplast (IDA); mitochondrial respiratory chain complex I (IDA); mitochondrion (IDA)
Domains: Dihydrolipoamide dehydrogenase; FAD-dependent pyridine nucleotide-disulphide oxidoreductase; FAD/NAD-linked reductase, dimerisation domain; Pyridine nucleotide-disulphide oxidoreductase, FAD/NAD(P)-binding domain; Pyridine nucleotide-disulphide oxidoreductase, NAD-binding domain; Pyridine nucleotide-disulphide oxidoreductase, class I, active site; Pyridine nucleotide-disulphide oxidoreductase, dimerisation domain